Proposed model of LUBAC-mediated ubiquitination on cFLIP in the TNFA receptor signaling pathway
Linear ubiquitination of cFLIP induced by LUBAC contributes to TNFα-induced apoptosis. Yong Tang, et al. J Biol Chem. 2018 Dec 28;293(52):20062-20072. PMC6311529, F7

Proposed model of LUBAC-mediated ubiquitination on cFLIP in the TNFα receptor signaling pathway. In normal conditions, linear ubiquitination of cFLIP induced by LUBAC inhibits Lys-48–linked ubiquitination of cFLIP, thereby suppressing caspase 8 activity and apoptosis process. When LUBAC is deficient, cFLIP cannot be ubiquitinated by LUBAC. Instead, cFLIP degrades through Lys-48–linked ubiquitination in a dependent manner, thereby promoting apoptosis process.

Candidate Homo sapiens genes, from OCR of the figure and alias matching: RIPK1, TRADD, FADD, TRAF2, TRAF5, SHARPIN, RNF31
